SL de novo synthesis pathway begins with the condensation of serine and palmitoyl-CoA to form 3-ketosphinganine (3KSa), a reaction catalyzed by serine palmitoyltransferase (SPT)
Elevation in sphingolipid upon SARS-CoV-2 infection: possible implications for COVID-19 pathology. Einat B Vitner, et al. Life Sci Alliance. 2022 Jan;5(1):e202101168. PMC8605327, F1

Then, 3-ketosphinganine reductase (KSR) mediates the reduction of 3KSa to sphinganine d18:0 (Sa), which is transformed into dihydroceramide (DHCer) through acylation by ceramide synthases (CerSs). Ceramide (Cer) is formed through the introduction of an (E)-4 double bond into dhCer by dihydroceramide desaturase (Des1). Once formed, Cer can be degraded through the catabolic route, which involves N-deacylation to sphingosine (So, sphinganine d18:1) by ceramidases, further phosphorylation to sphingosine 1-phosphate (S1P) and final irreversible cleavage by S1P lyase (). Cer is the core structure of all complex SLs, which are generated by attachment of different polar head groups at the primary alcohol group (C1–OH) of a ceramide molecule. Depending on the type of polar group, two major classes have been defined: phosphosphingolipids (such as ceramide-1-p [C1P] and sphingomyelin [SM]) and glycosphingolipids (GSLs) (). GSLs are a heterogeneous group of membrane lipids formed by a Cer backbone covalently linked to a glycan moiety. Because these molecules are produced from Cer precursors, they may also have differences in their acyl chain composition, revealing an additional layer of variation. GSLs are divided broadly into two categories: glucosphingolipids and galactosphingolipids. Glucosphingolipids depend initially on the enzyme glucosylceramide (GlcCer) synthase (GCS), which attaches glucose as the first residue to the C1 hydroxyl position ().
